Regulated entity: RAP1A
Type: protein
Organism: Homo sapiens
Identifier: P62834
Protein name: Ras-related protein Rap-1A

Curated causal relations that act on it:
1. DEF6 (Differentially expressed in FDCP 6 homolog) up-regulates the activity of RAP1A by binding.
  Evidence (PMID 26483383; Homo sapiens, T-lymphocyte): Mechanistic studies revealed that SLAT interacts, through its PH domain, with a key component of inside-out signaling, namely the active form of the small GTPase Rap1 (which has two isoforms, Rap1A and Rap1B). This interaction has been further shown to facilitate the interdependent recruitment of Rap1 and SLAT to the T cell immunological synapse upon TCR engagement. Furthermore, a SLAT mutant lacking its PH domain drastically inhibited LFA-1 activation and CD4(+) T cell adhesion.
2. RAP1GDS1 (Rap1 GTPase-GDP dissociation stimulator 1) up-regulates RAP1A by binding.
  Evidence (PMID 21242305; Homo sapiens): Smggds has been previously shown to activate a wide variety of small gtpases, including the ras family members rap1a, rap1b, and k-ras, as well as the rho family members cdc42, rac1, rac2, rhoa, and rhob
3. RAPGEF4 (Rap guanine nucleotide exchange factor 4) up-regulates the quantity of RAP1A by binding.
  Evidence (PMID 21478675; Homo sapiens, pancreatic beta cell): The SUR1 subunit of KATP channels recruits Epac2 to the plasma membrane where a signaling complex comprised of Epac2, Rap1 and PLC-ε is formed. Rap1 is activated by Epac2, and the activated form of Rap1 binds to and activates PLC-ε.
4. RAPGEF2 (Rap guanine nucleotide exchange factor 2) up-regulates the activity of RAP1A as a guanine nucleotide exchange factor.
  Evidence (PMID 24290981; Homo sapiens, HEK-293T cell): Our data are consistent with a pathway involving the cAMP-mediated activation of Rapgef2, which then stimulates Rap1, leading to increases in B-Raf, MEK, and ERK activity.Increased intracellular concentrations of cAMP enhanced the Rapgef2-dependent activation of Rap1, which in turn associated with B-Raf to enable the activation of ERK and subsequent neuronal- and endocrine-specific cellular outcomes, such as induction of neuroendocrine-specific genes and extension of neuritic processes (neuritogenesis).
5. RAPGEF3 (Rap guanine nucleotide exchange factor 3) up-regulates the activity of RAP1A as a guanine nucleotide exchange factor.
  Evidence (PMID 10777494; Chlorocebus aethiops, COS-7 cell): Epac1 (cAMP-GEFI) and Epac2 (cAMP-GEFII) are closely related guanine nucleotide exchange factors (GEFs) for the small GTPase Rap1, which are directly regulated by cAMP. Here we show that both GEFs efficiently activate Rap2 as well.
6. RAPGEF4 (Rap guanine nucleotide exchange factor 4) up-regulates the activity of RAP1A as a guanine nucleotide exchange factor.
  Evidence (PMID 10777494; Chlorocebus aethiops, COS-7 cell): Epac1 (cAMP-GEFI) and Epac2 (cAMP-GEFII) are closely related guanine nucleotide exchange factors (GEFs) for the small GTPase Rap1, which are directly regulated by cAMP. Here we show that both GEFs efficiently activate Rap2 as well.
7. RAPGEF5 (Rap guanine nucleotide exchange factor 5) up-regulates the activity of RAP1A as a guanine nucleotide exchange factor.
  Evidence (PMID 21791615; Homo sapiens, HEK-293 cell): We found here that cAMP-dependent activation of Epac1 and Rap1 but not PKA is able to activate CaMKI to mediate Ser47 (S47) phosphorylation in GCM1. Epac1 and Epac2 proteins were identified as cAMP-binding proteins with guanine nucleotide exchange factor (GEF) activities for the small GTPases, Rap1 and Rap2
8. PKA (protein family: PRKACA, PRKACG, PRKACB) up-regulates the activity of RAP1A by phosphorylation at Ser180 (KKKPKKKsCLLL).
  Evidence (PMID 17068197; Homo sapiens, leukocyte): Rap1 is phosphorylated and activated by PKA in neutrophils and platelets
9. RAP1GAP (Rap1 GTPase-activating protein 1) down-regulates the activity of RAP1A by binding.
  Evidence (PMID 22173489; Homo sapiens, HUVEC cell): Overexpression of Rap1GAP significantly inhibited Rap1 activation, ERK and Akt phosphorylation of HUVECs compared with pcDNA transfection controls
10. PRKACA (cAMP-dependent protein kinase catalytic subunit alpha) down-regulates the activity of RAP1A by phosphorylation at Ser180 (KKKPKKKsCLLL).
  Evidence (PMID 9867809; Chlorocebus aethiops): Phosphorylation of Rap1A by PKA abolished its binding activity to CRR. a mutant Rap1A(S180E), whose sole PKA phosphorylation residue, Ser-180, was substituted by an acidic residue, Glu, to mimic its phosphorylated form, failed to suppress Ras-dependent Raf-1 activation in COS-7 cells.
11. TWIST1 (Twist-related protein 1) represses the expression of RAP1A by transcriptional regulation (indirect).
  Evidence (PMID 19051271; Homo sapiens, HGC-27 cell): we performed microarray analysis to compare the gene expression profiles in HGC-27 cells, with or without small interfering RNA (siRNA)-mediated depletion of TWIST. Our results showed that NF1, RAP1A, SRPX, RBL2, PFDN4, ILK, F2R, ERBB3, and MYB were up-regulated, whereas AKR1C2, FOS, GDF15, NR2F1, ATM, and CTPS were down-regulated after TWIST depletion
12. TWIST2 (Twist-related protein 2) represses the expression of RAP1A by transcriptional regulation (indirect).
  Evidence (PMID 19051271; Homo sapiens, HGC-27 cell): we performed microarray analysis to compare the gene expression profiles in HGC-27 cells, with or without small interfering RNA (siRNA)-mediated depletion of TWIST. Our results showed that NF1, RAP1A, SRPX, RBL2, PFDN4, ILK, F2R, ERBB3, and MYB were up-regulated, whereas AKR1C2, FOS, GDF15, NR2F1, ATM, and CTPS were down-regulated after TWIST depletion